Ligand: SB 215505
Type: synthetic organic

Targets:
- 5-HT2A receptor [HTR2A] (antagonist; pKi 6.8; human; PMID 10188965)
- 5-HT2B receptor [HTR2B] (antagonist; pKi 8.3; human; PMID 10188965)
- 5-HT2C receptor [HTR2C] (antagonist; pKi 7.7; human; PMID 10188965)